A drug

## Properties
* Formula: C22H25F2N3O2S
* Exact mass: 433.1636
* Mol weight: 433.52

## Efficacy
* Stroke treatment, Calmodulin inhibitor

## Targets
* CALM

## Pathways of the targets
* Calcium signaling pathway (ko04020)
* Phosphatidylinositol signaling system (ko04070)
* Vascular smooth muscle contraction (ko04270)

Name of this drug: Lubeluzole (USAN/INN)
KEGG drug D04789
Also called: Prosynap (TN)

## Classification
* Target-based classification of drugs > Not elsewhere classified > Environmental information processing > Calcium signaling > CALM

## Cross-references
* CAS: 144665-07-6
* PubChem: 47206599
* LigandBox: D04789
* NIKKAJI: J615.844G
